MNXR121342: reaction in the MetaNetX namespace

Reaction: (-)-dehydrodiconiferyl acid carboxylate (MNXM117360) + 2 an electron-transfer quinol (MNXM162252) + H(+) (MNXM1) = (-)-dehydrodiconiferyl acid (MNXM147621) + 2 an electron-transfer quinone (MNXM2824) + H2O (WATER)
Mass and charge balanced.
Compounds:
- (-)-dehydrodiconiferyl acid carboxylate (MNXM117360; chebi:131934), C20H16O8, charge -2, SMILES COC1=CC([C@@H]2OC3=C(OC)C=C(/C=C/C(=O)[O-])C=C3[C@H]2C(=O)[O-])=CC=C1O
- an electron-transfer quinol (MNXM162252; metacycM:ETR-Quinols), C6H2O2*4, charge 0, SMILES [*]C1=C([*])C(O)=C([*])C([*])=C1O
- H(+) (MNXM1; mnx:PROTON), H, charge 1, SMILES [H+]
- (-)-dehydrodiconiferyl acid (MNXM147621; chebi:131932), C20H19O7, charge -1, SMILES COC1=CC([C@@H]2OC3=C(OC)C=C(/C=C/C(=O)[O-])C=C3[C@H]2CO)=CC=C1O
- an electron-transfer quinone (MNXM2824; metacycM:ETR-Quinones), C6O2*4, charge 0, SMILES [*]C1=C([*])C(=O)C([*])=C([*])C1=O
- H2O (WATER; mnx:WATER), H2O, charge 0, SMILES [H]O[H]
EC numbers: 1.1.5.h

The same reaction in each source database:
- MetaCyc RXN-18023: (-)-dehydrodiconiferyl acid + 2 an electron-transfer quinone + H2O => (-)-dehydrodiconiferyl acid carboxylate + 2 an electron-transfer quinol + H+
- ModelSEED rxn41012: H2O + 2 ETR-Quinones + (-)-DCA-C = H+ + 2 ETR-Quinols + (-)-DCA-CC
